Compound: Arctolide
KEGG compound C09298

## Properties
Formula: C17H20O6
Exact mass: 320.1260
Mol weight: 320.34

## Classification
Phytochemical compounds > Terpenoids > Sesquiterpenoids (C15) > Guaianolide

## Cross-references
CAS: 64390-62-1
PubChem: 11489
ChEBI: 2811
KNApSAcK: C00003216
NIKKAJI: J489.471E
